EC 3.1.2.35: 6-hydroxymusizin-2-carbonyl-[acyl-carrier protein] thioesterase

Reaction catalysed:
- 6-hydroxymusizin-2-carbonyl-[acyl-carrier protein] + H2O = 6-hydroxymusizin + CO2 + [acyl carrier protein]
Comments:
- Found in the mushrooms Calonarius odorifer and Calonarius rufo-olivaceus and the mold Chrysosporium merdarium.
Class: Hydrolases (EC 3.-.-.-) > Acting on ester bonds (EC 3.1.-.-) > Thiolester hydrolases (EC 3.1.2.-)
